ModelSEED biochemistry: EC 2.6.3

2 reactions.

rxn02691 | Pyruvate-oxime:acetone oximinotransferase | Acetone + Pyruvate oxime <=> Pyruvate + Acetoxime | EC 2.6.3.1; dG'0 6.7 +/- 0.6 kcal/mol (eQuilibrator); KEGG R03796
rxn20497 | oximase | Acetone + pyruvic oxime <=> Pyruvate + Acetoxime | EC 2.6.3.1; dG'0 6.7 +/- 0.6 kcal/mol (eQuilibrator); MetaCyc OXIMINOTRANSFERASE-RXN; also called oximinotransferase; pyruvate-acetone oximinotransferase; pyruvate-oxime:acetone oximinotransferase; transoximase